Ortholog: D-amino peptidase
KEGG ortholog K16203
Symbol: dppA1
EC: 3.4.11.-

[Functional classification]
- KEGG Orthology (KO) > Brite Hierarchies > Protein families: metabolism > Peptidases and inhibitors
- Peptidases and inhibitors > Metallo peptidases > Family M55: DppA aminopeptidase family

[Genes in model organisms]
- Bacillus subtilis subsp. subtilis 168: dppA

[Cross-references]
- COG: COG2362
- TC: 3.A.1.5.2

[References]
- Cheggour A et al. The dppA gene of Bacillus subtilis encodes a new D-aminopeptidase. Mol Microbiol 38:504-13 (2000) doi:10.1046/j.1365-2958.2000.02117.x
- Bzymek KP et al. Kinetic, spectroscopic, and X-ray crystallographic characterization of the functional E151H aminopeptidase from Aeromonas proteolytica. Biochemistry 44:12030-40 (2005) doi:10.1021/bi0505823
